Reaction: CMP + Pail hs 18 2 20 4 = myo-inositol + Cdpdag hs 18 2 20 4
Not balanced or not checked.
Compounds:
- CMP (MNXM1103302; chebi:60377), C9H12N3O8P, charge -2, SMILES NC1=NC(=O)N([C@@H]2O[C@H](COP(=O)([O-])[O-])[C@@H](O)[C@H]2O)C=C1
- Pail hs 18 2 20 4 (MNXM147542; biggM:pail_hs_18_2_20_4)
- myo-inositol (MNXM1105941; chebi:17268), C6H12O6, charge 0, SMILES O[C@H]1[C@H](O)[C@@H](O)[C@H](O)[C@@H](O)[C@H]1O
- Cdpdag hs 18 2 20 4 (MNXM148152; biggM:cdpdag_hs_18_2_20_4)

The same reaction in each source database:
- BiGG: CMP C9H12N3O8P + H+ + Pail hs 18 2 20 4[c] = Myo-Inositol + Cdpdag hs 18 2 20 4[c]

Names: CDIPTr 18 2 20 4

Source identifiers: BiGG CDIPTr_18_2_20_4
MetaNetX MNXR96543
